Glyburide
organism not stated, Comparative Toxicogenomics Database, MeSH D005905

Glyburide results in decreased activity of protein:
- CFTR (PMID 15306545)

Glyburide results in increased secretion of protein:
- INS (PMID 2117387)

Interactions in context:
- Glyburide binds to and results in decreased activity of ABCC8 protein (PMID 15652236)
- Glyburide binds to and results in decreased activity of ABCC9 protein (PMID 15652236)
- CYP3A4 protein results in increased metabolism of Glyburide (PMID 15370958)

Effects on cell and tissue processes:
- [Glyburide results in increased negative regulation of potassium ion transmembrane transporter activity] which results in decreased ATP-activated inward rectifier potassium channel activity (PMID 32717242)
- Glyburide results in decreased gluconeogenesis (PMID 2117387)
- Glyburide results in decreased glycogen catabolic process (PMID 2117387)
- Glyburide affects negative regulation of potassium ion transmembrane transporter activity (PMID 17658639)
- Glyburide results in increased negative regulation of potassium ion transmembrane transporter activity (PMID 32717242)
- Glyburide inhibits the reaction [AVP protein results in increased vasoconstriction], in Placenta, Arteries (PMID 16026833)
- Glyburide inhibits the reaction [EDN1 protein results in increased vasoconstriction], in Placenta, Arteries (PMID 16026833)
- Glyburide inhibits the reaction [Pinacidil inhibits the reaction [AGT protein alternative form results in increased vasoconstriction]], in Kidney, Arterioles (PMID 7586223)
